MNXR145162: 3-hydroxyacyl-CoA dehydrogenase (3-oxooctanoyl-CoA)

Reaction: 3-oxooctanoyl-CoA (MNXM1093448) + NADH (MNXM10) + H(+) (MNXM1) = (3S)-hydroxyoctanoyl-CoA (MNXM1104724) + NAD(+) (MNXM8)
Mass and charge balanced.
Compounds:
- 3-oxooctanoyl-CoA (MNXM1093448; chebi:62619), C29H44N7O18P3S, charge -4, SMILES CCCCCC(=O)CC(=O)SCCNC(=O)CCNC(=O)[C@H](O)C(C)(C)COP(=O)([O-])OP(=O)([O-])OC[C@H]1O[C@@H](N2C=NC3=C2N=CN=C3N)[C@H](O)[C@@H]1OP(=O)([O-])[O-]
- NADH (MNXM10; chebi:57945), C21H27N7O14P2, charge -2, SMILES NC(=O)C1=CN([C@@H]2O[C@H](COP(=O)([O-])OP(=O)([O-])OC[C@H]3O[C@@H](N4C=NC5=C4N=CN=C5N)[C@H](O)[C@@H]3O)[C@@H](O)[C@H]2O)C=CC1
- H(+) (MNXM1; mnx:PROTON), H, charge 1, SMILES [H+]
- (3S)-hydroxyoctanoyl-CoA (MNXM1104724; chebi:62617), C29H46N7O18P3S, charge -4, SMILES CCCCC[C@H](O)CC(=O)SCCNC(=O)CCNC(=O)[C@H](O)C(C)(C)COP(=O)([O-])OP(=O)([O-])OC[C@H]1O[C@@H](N2C=NC3=C2N=CN=C3N)[C@H](O)[C@@H]1OP(=O)([O-])[O-]
- NAD(+) (MNXM8; chebi:57540), C21H26N7O14P2, charge -1, SMILES NC(=O)C1=CC=C[N+]([C@@H]2O[C@H](COP(=O)([O-])OP(=O)([O-])OC[C@H]3O[C@@H](N4C=NC5=C4N=CN=C5N)[C@H](O)[C@@H]3O)[C@@H](O)[C@H]2O)=C1
EC numbers: 1.1.1.211 (long-chain-3-hydroxyacyl-CoA dehydrogenase); 1.1.1.35 (3-hydroxyacyl-CoA dehydrogenase)

The same reaction in each source database:
- BiGG HACD3 (3-hydroxyacyl-CoA dehydrogenase (3-oxooctanoyl-CoA)): (S)-3-Hydroxyoctanoyl-CoA + Nicotinamide adenine dinucleotide = 3-Oxooctanoyl-CoA + H+ + Nicotinamide adenine dinucleotide - reduced
- BiGG HACD3_1 ((S)-hydroxyoctanoyl-CoA:NAD oxidoreductase): H+ + Nicotinamide adenine dinucleotide - reduced + 3-Oxooctanoyl-CoA = Nicotinamide adenine dinucleotide + (S)-3-Hydroxyoctanoyl-CoA
- BiGG HACD3i (3-hydroxyacyl-CoA dehydrogenase (3-oxooctanoyl-CoA)): 3-Oxooctanoyl-CoA + H+ + Nicotinamide adenine dinucleotide - reduced = (S)-3-Hydroxyoctanoyl-CoA + Nicotinamide adenine dinucleotide
- BiGG HACD3m (3-hydroxyacyl-CoA dehydrogenase (C8:0)): Nicotinamide adenine dinucleotide + (S)-3-Hydroxyoctanoyl-CoA = H+ + Nicotinamide adenine dinucleotide - reduced + 3-Oxooctanoyl-CoA
- BiGG HMR_3096 (3-Hydroxyacyl Coenzyme A Dehydrogenase): H+ + Nicotinamide adenine dinucleotide - reduced + 3-Oxo-Octanoyl Coenzyme A = Nicotinamide adenine dinucleotide + 3S-Hydroxy-Octanoyl Coenzyme A
- BiGG r0730 ((S)-Hydroxyoctanoyl Coenzyme A:NAD+ Oxidoreductase): H+ + Nicotinamide adenine dinucleotide - reduced + 3-Oxo-Octanoyl Coenzyme A = Nicotinamide adenine dinucleotide + 3S-Hydroxy-Octanoyl Coenzyme A
- KEGG R04745 ((S)-hydroxyoctanoyl-CoA:NAD+ oxidoreductase): (S)-3-Hydroxyoctanoyl-CoA + NAD+ <=> 3-Oxooctanoyl-CoA + NADH + H+
- MetaCyc RXN-20679: (3S)-3-hydroxyoctanoyl-CoA + NAD+ => 3-oxooctanoyl-CoA + NADH + H+
- Rhea 31195: (3S)-hydroxyoctanoyl-CoA + NAD(+) = 3-oxooctanoyl-CoA + NADH + H(+)
- SABIO-RK 4401: NAD+ + (S)-3-Hydroxyoctanoyl-CoA = NADH + H+ + 3-Oxooctanoyl-CoA
- ModelSEED rxn03246 ((S)-hydroxyoctanoyl-CoA:NAD+ oxidoreductase; (S)-Hydroxyoctanoyl-CoA:NAD+ oxidoreductase; 3-hydroxyacyl-CoA dehydrogenase; 3-hydroxyacyl-CoA dehydrogenase (3-oxooctanoyl-CoA); 3-hydroxyacyl-CoA dehydrogenase (C8:0); R04745; hydroxyacyl-coa dehydrogenase (c8:0)): NAD + (S)-Hydroxyoctanoyl-CoA = NADH + H+ + 3-Oxooctanoyl-CoA
- ModelSEED rxn20479 (3-hydroxyacyl-CoA dehydrogenase; (S)-Hydroxyoctanoyl-CoA:NAD+ oxidoreductase; (S)-hydroxyoctanoyl-CoA:NAD+ oxidoreductase; 3-hydroxyacyl-CoA dehydrogenase (3-oxooctanoyl-CoA); 3-hydroxyacyl-CoA dehydrogenase (C8:0); R_R04745_x; hydroxyacyl-coa dehydrogenase (c8:0)): NAD + (S)-Hydroxyoctanoyl-CoA = NADH + H+ + 3-Oxooctanoyl-CoA
- ModelSEED rxn34735 (3-hydroxyacyl-CoA dehydrogenase (C8:0); (S)-Hydroxyoctanoyl-CoA:NAD+ oxidoreductase; (S)-hydroxyoctanoyl-CoA:NAD+ oxidoreductase; 3-hydroxyacyl-CoA dehydrogenase; 3-hydroxyacyl-CoA dehydrogenase (3-oxooctanoyl-CoA); R_HACD3m; hydroxyacyl-coa dehydrogenase (c8:0)): NADH + H+ + 3-Oxooctanoyl-CoA = NAD + (S)-Hydroxyoctanoyl-CoA
- VMH HACD3: h + Nicotinamide adenine dinucleotide - reduced + 3-Oxooctanoyl-CoA => Nicotinamide adenine dinucleotide + (S)-3-Hydroxyoctanoyl-CoA
- VMH HMR_3096: Nicotinamide adenine dinucleotide + (S)-Hydroxyoctanoyl-CoA => h + Nicotinamide adenine dinucleotide - reduced + 3-Oxooctanoyl-CoA
- VMH r0730: Nicotinamide adenine dinucleotide + (S)-Hydroxyoctanoyl-CoA => h + Nicotinamide adenine dinucleotide - reduced + 3-Oxooctanoyl-CoA
